2,5-pyridinedicarboxylate (cpd24198) in ModelSEED biochemistry

formula C7H3NO4, charge -2, mass 167.0; SMILES O=C([O-])c1ccc(C(=O)[O-])nc1; InChIKey LVPMIMZXDYBCDF-UHFFFAOYSA-L

Synonyms: 2,5-pyridinedicarboxylic acid; isocinchomeronic acid; pyridine-2,5-dicarboxylic acid

MetaCyc CPD-14136

Formed in:
- 2-amino-5-carboxymuconate-6-semialdehyde => H2O + H+ + 2,5-pyridinedicarboxylate (rxn23416)
- (2Z,4Z)-2-amino-5-carboxymuconate-6-semialdehyde => H2O + H+ + 2,5-pyridinedicarboxylate (rxn47316)